Text mining of the figure suggests these Homo sapiens genes: MFAP1, NT5C2, EMP2, BRAP

Caption: Diagram of the purine salvage pathway of L. donovani. Relevant enzymes depicted include: 1, IMPDH; 2, adenylosuccinate synthetase; 3, adenylosuccinate lyase; 4, GMPS; 5, AMP deaminase; 6, GMP reductase; 7, APRT; 8, adenine deaminase; 9, HGPRT; 10, XPRT; 11, GDA. The pathways central to guanylate nucleotide synthesis are depicted in color.
Paper: IMP Dehydrogenase Deficiency in Leishmania donovani Causes a Restrictive Growth Phenotype in Promastigotes but is not Essential for Infection in Mice. Audrey L. Fulwiler, et al. Mol Biochem Parasitol. ;180(2):123-126. PMC3202435, F1
Pathway figure: Diagram of the purine salvage pathway of L
